Gja10 (MGI:MGI:1339969)
GO-CAM causal activity model. Organism: Mus musculus.

Annotated activities:
- Gja10 has gap junction channel activity [direct assay: PMID 10329667]
- Gja10 acts causally upstream of or within gamete generation [direct assay: PMID 10329667]
- Gja10 acts causally upstream of or within detection of light stimulus involved in visual perception (occurs in retina layer) [mutant phenotype: PMID 16820008]
- Gja10 acts causally upstream of or within synapse assembly (occurs in retina layer; occurs in retina horizontal cell) [mutant phenotype: PMID 16820008]
- Gja10 acts causally upstream of or within response to light stimulus (occurs in retina layer) [mutant phenotype: PMID 16820008]
Other statements:
- Gja10 (located in gap junction) [direct assay: PMID 10329667]